Curated chemical-gene interactions, Comparative Toxicogenomics Database
Organism: Rattus norvegicus

Interactions in context:
- APOA1 protein results in increased abundance of the compound (PMID 18332268)
- the compound inhibits the reaction [[lipopolysaccharide, E coli O55-B5 co-treated with Carbon Tetrachloride] results in increased expression of TNF protein] (PMID 15123356)
- TRIB3 protein affects the abundance of the compound (PMID 21190014)

Effects on cell and tissue processes:
- [bisphenol A affects cholesterol homeostasis] which results in decreased abundance of the compound, in Serum (PMID 34505250)
- [Carbon Tetrachloride affects cholesterol homeostasis] which results in decreased abundance of the compound, in Serum (PMID 27185181)
- [Carbon Tetrachloride results in decreased cholesterol homeostasis] which results in decreased abundance of the compound, in Serum (PMID 29129047)
- Carnitine inhibits the reaction [[[Dietary Fats co-treated with Fructose] results in decreased cholesterol homeostasis] which results in decreased abundance of the compound], in Blood (PMID 30256492)
- [Chlorpyrifos results in decreased cholesterol homeostasis] which results in decreased abundance of the compound, in Serum (PMID 32685429)
- corilagin inhibits the reaction [[Streptozocin results in decreased cholesterol homeostasis] which results in decreased abundance of the compound], in Serum (PMID 30582900)
- [[Dietary Fats co-treated with Ethanol] results in decreased cholesterol homeostasis] which results in decreased abundance of the compound, in Serum (PMID 30372842)
- [[Dietary Fats co-treated with Fructose] results in decreased cholesterol homeostasis] which results in decreased abundance of the compound, in Blood (PMID 30256492)
- [Dietary Fats results in decreased cholesterol homeostasis] which results in decreased abundance of the compound, in Serum (PMID 30372842, 30643537, 32450208)
- esculetin inhibits the reaction [[Carbon Tetrachloride affects cholesterol homeostasis] which results in decreased abundance of the compound], in Serum (PMID 27185181)
- [Ethanol results in decreased cholesterol homeostasis] which results in decreased abundance of the compound, in Plasma (PMID 27795452)
- [Ethanol results in decreased cholesterol homeostasis] which results in decreased abundance of the compound, in Fetus, Serum (PMID 31226463)
- [Ethanol results in decreased cholesterol homeostasis] which results in decreased abundance of the compound, in Blood (PMID 31075344)
- [Ethanol results in decreased cholesterol homeostasis] which results in increased abundance of the compound, in Serum (PMID 31226463)
- Fatty Acids, Omega-3 inhibits the reaction [[[Dietary Fats co-treated with Fructose] results in decreased cholesterol homeostasis] which results in decreased abundance of the compound], in Blood (PMID 30256492)
- [Fructose results in decreased cholesterol homeostasis] which results in decreased abundance of the compound, in Serum (PMID 25679220)
- geraniol inhibits the reaction [[Fructose results in decreased cholesterol homeostasis] which results in decreased abundance of the compound], in Serum (PMID 25679220)
- Glyburide inhibits the reaction [[Streptozocin results in decreased cholesterol homeostasis] which results in decreased abundance of the compound], in Serum (PMID 30582900)
- [Grape Seed Proanthocyanidins affects cholesterol homeostasis] which results in increased abundance of the compound, in Serum (PMID 34505250)
- Grape Seed Proanthocyanidins inhibits the reaction [[bisphenol A affects cholesterol homeostasis] which results in decreased abundance of the compound], in Serum (PMID 34505250)
- [imidacloprid results in decreased cholesterol homeostasis] which results in decreased abundance of the compound, in Serum (PMID 32685429)
- [lead acetate results in decreased cholesterol homeostasis] which results in decreased abundance of the compound, in Plasma (PMID 30251767)
- Melatonin inhibits the reaction [[[Dietary Fats co-treated with Ethanol] results in decreased cholesterol homeostasis] which results in decreased abundance of the compound], in Serum (PMID 30372842)
- Metformin inhibits the reaction [[[Dietary Fats co-treated with Fructose] results in decreased cholesterol homeostasis] which results in decreased abundance of the compound], in Blood (PMID 30256492)
- [Nicotine affects cholesterol homeostasis] which affects the abundance of the compound, in Serum (PMID 31972234)
- Orlistat inhibits the reaction [[Dietary Fats results in decreased cholesterol homeostasis] which results in decreased abundance of the compound], in Serum (PMID 32450208)
- [phoxim results in decreased cholesterol homeostasis] which results in decreased abundance of the compound, in Serum (PMID 30090575)
- Pioglitazone inhibits the reaction [[Fructose results in decreased cholesterol homeostasis] which results in decreased abundance of the compound], in Serum (PMID 25679220)
- Plant Extracts inhibits the reaction [[Carbon Tetrachloride results in decreased cholesterol homeostasis] which results in decreased abundance of the compound], in Serum (PMID 29129047)
- Plant Extracts inhibits the reaction [[Dietary Fats results in decreased cholesterol homeostasis] which results in decreased abundance of the compound], in Serum (PMID 30643537)
- Plant Extracts inhibits the reaction [[Ethanol results in decreased cholesterol homeostasis] which results in decreased abundance of the compound], in Plasma (PMID 27795452)
- Plant Oils inhibits the reaction [[lead acetate results in decreased cholesterol homeostasis] which results in decreased abundance of the compound], in Plasma (PMID 30251767)
- scoparone inhibits the reaction [[Carbon Tetrachloride affects cholesterol homeostasis] which results in decreased abundance of the compound], in Serum (PMID 27185181)
- Silymarin inhibits the reaction [[Ethanol results in decreased cholesterol homeostasis] which results in decreased abundance of the compound], in Plasma (PMID 27795452)
- [Streptozocin results in decreased cholesterol homeostasis] which results in decreased abundance of the compound, in Serum (PMID 30582900)
- [triphenyl phosphate results in decreased cholesterol homeostasis] which results in increased abundance of the compound, in Serum (PMID 30589522)
- Vitamin E inhibits the reaction [[phoxim results in decreased cholesterol homeostasis] which results in decreased abundance of the compound], in Serum (PMID 30090575)
- 4-(2-methylthiophenyl)-N-(1,2,3,4-tetrahydronaphthalen-1-yl)-1-piperazinehexanamide inhibits the reaction [[[Dietary Fats co-treated with Isoproterenol] affects cholesterol metabolic process] which results in decreased abundance of the compound], in Serum (PMID 32329363)
- 4-(3-(2-propyl-3-hydroxy-4-acetyl)phenoxy)propyloxyphenoxy acetic acid inhibits the reaction [[Dietary Fats affects cholesterol metabolic process] which results in decreased abundance of the compound], in Serum (PMID 17418807)
- 7-hydroxycoumarin inhibits the reaction [[Streptozocin affects cholesterol metabolic process] which results in decreased abundance of the compound], in Serum (PMID 36650709)
- [Acetaminophen affects cholesterol metabolic process] which results in decreased abundance of the compound, in Serum (PMID 32909844)
- [Acrylamide affects cholesterol metabolic process] which results in decreased abundance of the compound, in Serum (PMID 29658313)
- ADM protein inhibits the reaction [[Letrozole affects cholesterol metabolic process] which results in decreased abundance of the compound], in Serum (PMID 33491863)
- [Amiodarone affects cholesterol metabolic process] which results in increased abundance of the compound, in Plasma (PMID 27197836)
- [Amiodarone affects cholesterol metabolic process] which results in increased abundance of the compound, in Serum (PMID 22291062)
- [[Amiodarone co-treated with polyene phosphatidylcholine] affects cholesterol metabolic process] which results in increased abundance of the compound, in Plasma (PMID 27197836)
- [ammonium 2,3,3,3-tetrafluoro-2-(heptafluoropropoxy)-propanoate affects cholesterol metabolic process] which results in increased abundance of the compound, in Serum (PMID 38583503)
- angelicae sinensis extract inhibits the reaction [[Dietary Fats affects cholesterol metabolic process] which results in decreased abundance of the compound], in Serum (PMID 36989710)
- Arbutin inhibits the reaction [[Isoproterenol affects cholesterol metabolic process] which results in decreased abundance of the compound], in Plasma (PMID 32757845)
- argan oil inhibits the reaction [[Hydrogen Peroxide affects cholesterol metabolic process] which results in decreased abundance of the compound], in Blood (PMID 29463041)
- Atorvastatin inhibits the reaction [[[Dietary Fats co-treated with Isoproterenol] affects cholesterol metabolic process] which results in decreased abundance of the compound], in Serum (PMID 32329363)
- [Atrazine affects cholesterol metabolic process] which results in increased abundance of the compound, in Serum (PMID 34600026)
- [bisphenol A affects cholesterol metabolic process] which results in decreased abundance of the compound, in Plasma (PMID 34067838)
- [bisphenol A affects cholesterol metabolic process] which results in decreased abundance of the compound, in Serum (PMID 31551937, 31661889, 33985639)
- [bisphenol A affects cholesterol metabolic process] which results in decreased abundance of the compound, in Liver (PMID 36597173)
- bisphenol A promotes the reaction [[Fructose affects cholesterol metabolic process] which results in decreased abundance of the compound], in Serum (PMID 31661889)
- [[Cadmium Chloride co-treated with Cadmium] affects cholesterol metabolic process] which results in decreased abundance of the compound, in Serum (PMID 36718047)
- [[Cadmium Chloride results in increased abundance of Cadmium] which affects cholesterol metabolic process] which results in decreased abundance of the compound, in Serum (PMID 33280922)
- Caffeine inhibits the reaction [[Dietary Fats affects cholesterol metabolic process] which results in decreased abundance of the compound], in Serum (PMID 29249184)
- [Cholesterol, Dietary affects cholesterol metabolic process] which results in decreased abundance of the compound, in Serum (PMID 35734936)
- [Cholesterol, Dietary affects cholesterol metabolic process] which results in increased abundance of the compound, in Serum (PMID 33524448)
- [Clove Oil co-treated with argan oil] inhibits the reaction [[Hydrogen Peroxide affects cholesterol metabolic process] which results in increased abundance of the compound], in Blood (PMID 29463041)
- Clove Oil inhibits the reaction [argan oil inhibits the reaction [[Hydrogen Peroxide affects cholesterol metabolic process] which results in decreased abundance of the compound]], in Blood (PMID 29463041)
- crocin inhibits the reaction [[[Streptozocin co-treated with Dietary Fats] affects cholesterol metabolic process] which results in decreased abundance of the compound], in Blood (PMID 33021114)
- crocin promotes the reaction [Quercetin inhibits the reaction [[[Streptozocin co-treated with Dietary Fats] affects cholesterol metabolic process] which results in decreased abundance of the compound]], in Blood (PMID 33021114)
- cyanidin-3-O-beta-glucopyranoside inhibits the reaction [[bisphenol A affects cholesterol metabolic process] which results in decreased abundance of the compound], in Liver (PMID 36597173)
- [Dietary Fats affects cholesterol metabolic process] which results in decreased abundance of the compound, in Plasma (PMID 34224971)
- [Dietary Fats affects cholesterol metabolic process] which results in decreased abundance of the compound, in Serum (PMID 17418807, 29249184, 32329363)
- [Dietary Fats affects cholesterol metabolic process] which results in increased abundance of the compound, in Serum (PMID 39536891)
- [[Dietary Fats co-treated with Isoproterenol] affects cholesterol metabolic process] which results in decreased abundance of the compound, in Serum (PMID 32329363)
- [[Dietary Fats co-treated with Streptozocin] affects cholesterol metabolic process] which results in decreased abundance of the compound, in Serum (PMID 36169646)
- [[Dietary Fats co-treated with Sucrose] affects cholesterol metabolic process] which results in decreased abundance of the compound, in Serum (PMID 39746502)
- Dietary Fats promotes the reaction [[Permethrin affects cholesterol metabolic process] which results in decreased abundance of the compound], in Plasma (PMID 34224971)
- [Diethylhexyl Phthalate affects cholesterol metabolic process] which results in increased abundance of the compound, in Serum (PMID 27827939)
- Diosgenin inhibits the reaction [[Streptozocin affects cholesterol metabolic process] which results in decreased abundance of the compound], in Plasma (PMID 35305976)
- Diosgenin promotes the reaction [[Dietary Fats affects cholesterol metabolic process] which results in increased abundance of the compound], in Serum (PMID 39536891)
- diphenyldiselenide inhibits the reaction [[Streptozocin affects cholesterol metabolic process] which results in decreased abundance of the compound], in Serum (PMID 33639173)
- epigallocatechin gallate analog inhibits the reaction [[Dietary Fats affects cholesterol metabolic process] which results in decreased abundance of the compound], in Serum (PMID 39577827)
- [Ethanol affects cholesterol metabolic process] which results in decreased abundance of the compound, in Fetus, Serum (PMID 32535229)
- [Ethanol affects cholesterol metabolic process] which results in decreased abundance of the compound, in Serum (PMID 32535229, 33645892)
- Fatty Acids, Omega-3 inhibits the reaction [[Acetaminophen affects cholesterol metabolic process] which results in increased abundance of the compound], in Serum (PMID 32909844)
- [Fenitrothion affects cholesterol metabolic process] which results in decreased abundance of the compound, in Serum (PMID 34968465)
- [Fructose affects cholesterol metabolic process] which results in decreased abundance of the compound, in Serum (PMID 31661889, 33118400)
- Fructose promotes the reaction [[bisphenol A affects cholesterol metabolic process] which results in decreased abundance of the compound], in Serum (PMID 31661889)
- [hexafluoron affects cholesterol metabolic process] which results in decreased abundance of the compound, in Serum (PMID 34993831)
- [Hydrogen Peroxide affects cholesterol metabolic process] which results in decreased abundance of the compound, in Blood (PMID 29463041)
- icariin inhibits the reaction [[Dietary Fats affects cholesterol metabolic process] which results in decreased abundance of the compound], in Serum (PMID 37888945)
- [imidacloprid affects cholesterol metabolic process] which results in decreased abundance of the compound, in Serum (PMID 34993831)
- [Isoproterenol affects cholesterol metabolic process] which results in decreased abundance of the compound, in Plasma (PMID 32757845, 33242989)
- [Letrozole affects cholesterol metabolic process] which results in decreased abundance of the compound, in Serum (PMID 33491863)
- Lovastatin inhibits the reaction [[Cholesterol, Dietary affects cholesterol metabolic process] which results in decreased abundance of the compound], in Serum (PMID 35734936)
- [Malathion affects cholesterol metabolic process] which results in increased abundance of the compound, in Plasma (PMID 36370973)
- mangiferin inhibits the reaction [[Streptozocin affects cholesterol metabolic process] which results in decreased abundance of the compound], in Plasma (PMID 37044004)
- Metformin inhibits the reaction [[Streptozocin affects cholesterol metabolic process] which results in decreased abundance of the compound], in Serum (PMID 33639173)
- Metformin inhibits the reaction [[[Streptozocin co-treated with Dietary Fats] affects cholesterol metabolic process] which results in decreased abundance of the compound], in Blood (PMID 33021114)
- [Monocrotophos affects cholesterol metabolic process] which results in decreased abundance of the compound, in Plasma (PMID 32207356)
- nerolidol inhibits the reaction [[[Dietary Fats co-treated with Streptozocin] affects cholesterol metabolic process] which results in decreased abundance of the compound], in Serum (PMID 36169646)
- oligochitosan analog inhibits the reaction [[Dietary Fats affects cholesterol metabolic process] which results in decreased abundance of the compound], in Serum (PMID 39577827)
- [[Ozone co-treated with Cholesterol, Dietary] affects cholesterol metabolic process] which results in increased abundance of the compound, in Serum (PMID 33524448)
- [[Ozone co-treated with Fish Oils] affects cholesterol metabolic process] which results in decreased abundance of the compound, in Serum (PMID 33217375)
- [[Ozone co-treated with Olive Oil] affects cholesterol metabolic process] which results in decreased abundance of the compound, in Serum (PMID 33217375)
- [perfluorooctane sulfonic acid affects cholesterol metabolic process] which results in decreased abundance of the compound, in Serum (PMID 39894534)
- [Permethrin affects cholesterol metabolic process] which results in decreased abundance of the compound, in Plasma (PMID 34224971)
- Permethrin promotes the reaction [[Dietary Fats affects cholesterol metabolic process] which results in decreased abundance of the compound], in Plasma (PMID 34224971)
- Pioglitazone inhibits the reaction [[Streptozocin affects cholesterol metabolic process] which results in decreased abundance of the compound], in Plasma (PMID 37044004)
- Quercetin inhibits the reaction [[[Streptozocin co-treated with Dietary Fats] affects cholesterol metabolic process] which results in decreased abundance of the compound], in Blood (PMID 33021114)
- Quercetin promotes the reaction [crocin inhibits the reaction [[[Streptozocin co-treated with Dietary Fats] affects cholesterol metabolic process] which results in decreased abundance of the compound]], in Blood (PMID 33021114)
- Resveratrol analog inhibits the reaction [[bisphenol A affects cholesterol metabolic process] which results in decreased abundance of the compound], in Plasma (PMID 34067838)
- Resveratrol inhibits the reaction [[Fenitrothion affects cholesterol metabolic process] which results in decreased abundance of the compound], in Serum (PMID 34968465)
- Silymarin inhibits the reaction [[Acetaminophen affects cholesterol metabolic process] which results in increased abundance of the compound], in Serum (PMID 32909844)
- Silymarin inhibits the reaction [[[Cadmium Chloride co-treated with Cadmium] affects cholesterol metabolic process] which results in decreased abundance of the compound], in Serum (PMID 36718047)
- [[sodium arsenite results in increased abundance of Arsenic] which affects cholesterol metabolic process] which results in decreased abundance of the compound, in Heart (PMID 37906532)
- [Streptozocin affects cholesterol metabolic process] which results in decreased abundance of the compound, in Serum (PMID 33639173, 36627075, 36650709)
- [Streptozocin affects cholesterol metabolic process] which results in decreased abundance of the compound, in Plasma (PMID 35305976, 37044004)
- [[Streptozocin co-treated with Dietary Fats] affects cholesterol metabolic process] which results in decreased abundance of the compound, in Blood (PMID 33021114)
- [sulforaphane affects cholesterol metabolic process] which results in increased abundance of the compound, in Heart (PMID 37906532)
- sulforaphane inhibits the reaction [[[sodium arsenite results in increased abundance of Arsenic] which affects cholesterol metabolic process] which results in decreased abundance of the compound], in Heart (PMID 37906532)
- TNF protein affects the reaction [[Fructose affects cholesterol metabolic process] which results in decreased abundance of the compound], in Serum (PMID 33118400)
- Tramadol promotes the reaction [[Ethanol affects cholesterol metabolic process] which results in decreased abundance of the compound], in Serum (PMID 33645892)
- Tribulus extract inhibits the reaction [[Streptozocin affects cholesterol metabolic process] which results in decreased abundance of the compound], in Serum (PMID 36627075)
- withaferin A inhibits the reaction [[Cholesterol, Dietary affects cholesterol metabolic process] which results in decreased abundance of the compound], in Serum (PMID 35734936)
- zingiberene inhibits the reaction [[Isoproterenol affects cholesterol metabolic process] which results in decreased abundance of the compound], in Plasma (PMID 33242989)
- Acetylcysteine inhibits the reaction [[Dimethoate results in decreased lipid homeostasis] which results in decreased abundance of the compound], in Plasma (PMID 26769589)
- [[Cholesterol co-treated with Ergosterol] results in decreased lipid homeostasis] which results in decreased abundance of the compound, in Serum (PMID 25833014)
- [Dietary Fats results in decreased lipid homeostasis] which results in decreased abundance of the compound, in Plasma (PMID 26616219)
- [Dimethoate results in decreased lipid homeostasis] which results in decreased abundance of the compound, in Plasma (PMID 26769589)
- Resveratrol inhibits the reaction [[[Cholesterol co-treated with Ergosterol] results in decreased lipid homeostasis] which results in decreased abundance of the compound], in Serum (PMID 25833014)
- [[Cadmium Chloride results in increased abundance of Cadmium] which affects lipid metabolic process] which results in decreased abundance of the compound, in Serum (PMID 38712533)
- [Dietary Fats affects lipid metabolic process] which results in decreased abundance of the compound, in Serum (PMID 39142430)
- [bisphenol A affects plasma lipoprotein particle assembly] which results in decreased abundance of the compound, in Blood (PMID 30057697)
- [Sodium Selenite co-treated with alpha-Tocopherol] inhibits the reaction [[bisphenol A affects plasma lipoprotein particle assembly] which results in decreased abundance of the compound], in Blood (PMID 30057697)
- [Lipopolysaccharides results in increased positive regulation of cholesterol metabolic process] which results in decreased abundance of the compound, in Serum (PMID 29958987)
- [Carbon Tetrachloride affects regulation of cholesterol metabolic process] which results in increased abundance of the compound, in Serum (PMID 31918260)
- [[Dietary Fats co-treated with Fructose] affects regulation of cholesterol metabolic process] which results in decreased abundance of the compound, in Serum (PMID 32547146)
- [Diethylhexyl Phthalate affects regulation of cholesterol metabolic process] which results in increased abundance of the compound, in Serum (PMID 34438493)
- Glycyrrhizic Acid inhibits the reaction [[Carbon Tetrachloride affects regulation of cholesterol metabolic process] which results in increased abundance of the compound], in Serum (PMID 31918260)
- kukoamine B inhibits the reaction [[[Dietary Fats co-treated with Fructose] affects regulation of cholesterol metabolic process] which results in decreased abundance of the compound], in Serum (PMID 32547146)
- Silybin inhibits the reaction [[Carbon Tetrachloride affects regulation of cholesterol metabolic process] which results in increased abundance of the compound], in Serum (PMID 31918260)
- [Permethrin results in decreased regulation of plasma lipoprotein particle levels] which results in decreased abundance of the compound, in Plasma (PMID 32911180)
- [Permethrin results in decreased regulation of plasma lipoprotein particle levels] which results in decreased abundance of the compound, in Aorta (PMID 32911180)

Compound: Cholesterol, HDL (MeSH D008076)
